Pathway figure: Integrated expression analysis identifies transcription networks in mouse and human gastric neoplasia
Paper: Integrated expression analysis identifies transcription networks in mouse and human gastric neoplasia. Zheng Chen, et al. Genes Chromosomes Cancer. ;56(7):535-547. PMC5524517, F1
Text mining of the figure suggests these Homo sapiens genes: KIF23, IFITM1, F2R, MAN2B1, MMP14, EPCAM, MMP9, COL1A1, PLAU, CLDN2, TIMP1, CHGA, VCAM1, BGN, MYC, VCAN, CTNNB1, CLDN7, STAT3, PDIA4, COL3A1, ICOS, EFTUD2, ICAM1, PDGFRB, CHI3L1, PLAUR, CEBPB, SERPINH1, TFRC, SPARC

Caption: Pathway analysis of gene expression data using Ingenuity online tools indicated activation of MYC, STAT3 and β-catenin (CTNNB1) transcription networks in both Tff1 KO mice gastric LGD and human gastric cancer samples.
